UTP14A (UTP14, U3 small nucleolar ribonucleoprotein, homolog A (yeast))
Signalling relations curated in SPIKE. Organism: Homo sapiens.

- Upstream: ATR regulates (effect not stated) UTP14A by phosphorylation. Stokes et al (Comb Lab) [Stokes 2007, PMID 18077418]
- Upstream: ATM regulates (effect not stated) UTP14A by phosphorylation [Matsuoka 2007, PMID 17525332]
- Interacts with: WDR33 (IP) [PMID 16169070]; LDOC1 (IP) [PMID 16189514]; HNRNPH3 (IP) [PMID 16169070]; HTT (IP) [PMID 15383276, 16713569]; RSRC1 (IP) [PMID 16169070]; ZNF24 (IP) [PMID 16169070]; VIM (IP) [PMID 15383276, 16713569]; APLP1 (IP) [PMID 15383276, 16713569]; HOOK2 (IP) [PMID 16189514]; PDZK1IP1 (IP) [PMID 16169070]; NINL (Y2H) [PMID 16189514]; ARIH2 (IP) [PMID 16169070]; PDCD5 (IP) [PMID 16169070]; RPA2 (IP) [PMID 16169070]; PTEN (IP) [PMID 16169070]; PTPRS (IP) [PMID 16169070]; RHOH (IP) [PMID 16169070]; CCDC85B (Y2H) [PMID 16189514]; RABIF (IP) [PMID 16169070]; GADD45G (IP) [PMID 15383276, 16713569]; AXIN1 (IP) [PMID 16169070]; TP53BP2 (IP) [PMID 16169070, 16713569]; LSM3 (IP) [PMID 16169070]; DLEU1 (IP) [PMID 16169070]; PIP5K1B (Y2H) [PMID 16169070]
- Interacts with: TINAGL1 (IP) [PMID 16169070]; RGS1 (IP) [PMID 16169070]; SSR1 (IP) [PMID 16169070]; CEP70 (Y2H) [PMID 16189514, 17145710]; AKTIP (IP) [PMID 16169070]; SAT1 (IP) [PMID 16169070]; LAMTOR5 (IP) [PMID 16169070]; RNF10 (IP) [PMID 16169070]; CPE (IP) [PMID 16169070]; TRDMT1 (IP) [PMID 16169070]; PHF10 (IP) [PMID 16169070]; PSG1 (IP) [PMID 16169070]; TERF1 (IP) [PMID 16169070]